SynGO synapse annotation of Cdh10
Organism: Mus musculus
Type: Gene Ontology causal activity model
Rationale: Fig.4: "Cadherin-9 Mediates Trans-cellular Adhesion via Cadherins-6 and -10" - "We co-cultured neurons expressing Cdh9-smFPFLAG with neurons expressing Cdh6-smFPHA, Cdh10-smFPMYC, or both Cdh6-smFPHA and Cdh10-smFPMYC and immunostained for epitope tags and the synaptic markers vGLUT1 and PSD95. We observed co-localization of every pairwise combination of cadherins at synapses (Figures 4G-4I). "..."all three cadherins simultaneously co-localize at synaptic sites marked by juxtaposed vGLUT and PSD95 puncta (Figure 4J).". Experimental description: - Overexpression constructs: Cdh6 (mouse), Cdh9 (presumed mouse), Cdh10 (mouse) - Cell culture is of mouse: "Primary neuron cultures were prepared from P0 CD1 mouse "

Annotated activities:
1. activity of Cdh10 [PMID 28957665]
   occurs in: synapse (part of glutamatergic synapse (part of hippocampal formation)) [PMID 28957665]

Gene products: Cdh10